Regulon: NadQ regulon
Species: Xanthobacter autotrophicus Py2
Database: RegPrecise 3
Biological process: NAD biosynthesis
Regulator family: NadQ
Regulator locus tag: Xaut_1184
Regulog: NadQ - Rhizobiales
Regulator type: Transcription factor
Regulation mode: repressor
Size: 3 genes in 1 operons
Method: comparative genomics reconstruction; positions are relative to the first gene's start codon

Regulated operons:
- nadA-nadB-nadC. Sites: TTATGCTCAGTATAAGCATAT at -52 (score 5.9); ATATGCTCAAACTGAGTATAG at -24 (score 5.9). Genes: nadA (Xaut_1183): Quinolinate synthetase (EC 4.1.99.-); nadB (Xaut_1182): L-aspartate oxidase (EC 1.4.3.16); nadC (Xaut_1181): Quinolinate phosphoribosyltransferase [decarboxylating] (EC 2.4.2.19).
